Pathway figure: Principal coordinates analysis (PCoA) of gene abundance in ridge samples
Paper: Arctic sea-ice ridges are biomass hotspots harboring diverse microbial communities. Oliver Müller, et al. Commun Earth Environ. 2026 Mar 13;7(1). PMC13128458, F7

Caption: PCoA of gene abundance data from metagenome sequencing assigned to COG (clusters of orthologous groups) pathways. Samples are visualized by time of sampling (color) and different locations (shape). The COG pathways that contributed most to the observed grouping are visualized with a black arrow and simplified pathway names
